DLGAP3 (discs, large (Drosophila) homolog-associated protein 3)
Signalling relations curated in SPIKE. Organism: Homo sapiens.

Interacts with: CRK [PMID 17474147]; FYN [PMID 17474147]; ABL1 [PMID 17474147]; GRB2 [PMID 17474147]; SRC [PMID 17474147]; NCK1 [PMID 17474147]; PIK3R1 [PMID 17474147]; PLCG1 [PMID 17474147]